DEAF1: innate immunity interactions
Curated in InnateDB. Organism: Homo sapiens.

CDKN2A interacts with DEAF1 (physical association). coimmunoprecipitation, epithelial cell, embryonic kidney cell line, PMID 21988832; affinity chromatography technology, PMID 21988832